ARHGAP1 in Rho GTPase Inactivation during Metastasizing of Breast Cancer Cell Line MCF-7 after Treatment with Doxorubicin
The Role of ARHGAP1 in Rho GTPase Inactivation during Metastasizing of Breast Cancer Cell Line MCF-7 after Treatment with Doxorubicin. Imrich Géci, et al. Int J Mol Sci. 2023 Jul;24(14):11352. PMC10379778, F1

TGF-beta signaling pathway using gene set enrichment analysis algorithm (MWW test, p ≤ 0.05). Proteins determined by a label-free quantification (marked with a blue color rim) are involved in this pathway. Whereas RHOA, RAC1, and CDC42 GTPases take part in cell migration, MTOR and RPS6KB1 participate in translation. Colored symbols are explained in the legend.

Text mining of the figure suggests these Homo sapiens genes: PDPK1, AKT1, TSC2, RPS6, MAP2K2, SOS1, SHC1, DAXX, FOS, CEBPB, JUN, BRAF, MAP3K7, XIAP, MAP3K1, TRAF6, SMAD6, SMAD2, ATF2, SERPINE1, CDC42, PAK1, RHOA, YY1, CREBBP, SP1, ROCK1, RAC1, CDK1, PARD6A, GADD45B, APC, SKIL, FZR1
